A biochemical reaction

[Equation]
(E)-4-Hydroxyphenylacetaldehyde oxime + L-Cysteine + NADPH + Oxygen + H+ <=> S-(Hydroxyphenylacetothiohydroximoyl)-L-cysteine + NADP+ + 2 H2O

[Compounds]
H2O (C00001, H2O)
NADPH (C00005, C21H30N7O17P3)
NADP+ (C00006, C21H29N7O17P3)
Oxygen (C00007, O2)
H+ (C00080, H)
L-Cysteine (C00097, C3H7NO2S)
(E)-4-Hydroxyphenylacetaldoxime (C04350, C8H9NO2)
S-(Hydroxyphenylacetothiohydroximoyl)-L-cysteine (C17238, C11H14N2O4S)

[Substrate-product pairs]
NADPH / NADP+ (RC00001)
L-Cysteine / S-(Hydroxyphenylacetothiohydroximoyl)-L-cysteine (RC01705)
(E)-4-Hydroxyphenylacetaldoxime / S-(Hydroxyphenylacetothiohydroximoyl)-L-cysteine (RC02210)

[Pathways]
Glucosinolate biosynthesis (map00966)
Biosynthesis of secondary metabolites (map01110)
2-Oxocarboxylic acid metabolism (map01210)

Name of this reaction: 4-hydroxyphenylacetaldehyde-oxime,NADPH:oxygen oxidoreductase (adding cysteine)
KEGG reaction R10672

[Enzymes]
aromatic aldoxime N-monooxygenase (EC 1.14.14.45)

[Orthologs]
aromatic aldoxime N-monooxygenase (CYP83B1, K11818): Arabidopsis CYP83B1

[Comment]
multi-step reaction (similar to R08168, R08607+R08608)
